Relations of Homo sapiens ELAVL3 in Comparative Toxicogenomics Database, through Pathway Commons
Pathway Commons computed the links between genes from records about chemicals. Many just mean that two genes share a chemical or a treatment in the cited papers.

ELAVL3 has its expression controlled by BMP4 [PMID 34480604]; EGF [PMID 34480604]; FGF1 [PMID 34480604]; FGF2 [PMID 34480604]; FGF9 [PMID 34480604]; HGF [PMID 34480604]; INHBA [PMID 34480604]; NOG [PMID 27188386]; PON1 [PMID 21673326]; WNT3A [PMID 34480604].
ELAVL3 is affected by 4,4'-sulfonyldiphenol [PMID 34979203]; 5-aza-2'-deoxycytidine [PMID 21856257]; Arsenic [PMID 25304211]; CGP 52608 [PMID 28238834]; CHIR 99021 [PMID 34480604]; L-ascorbic acid [PMID 34480604]; L-ascorbic acid 2-phosphate [PMID 34480604]; XAV939 [PMID 34480604]; antimycin A [PMID 33512557]; arotinoid acid [PMID 34480604]; benzo[a]pyrene [PMID 22316170, 27901495]; bis(2-ethylhexyl) phthalate [PMID 31163220]; cortisol [PMID 34480604]; dorsomorphin [PMID 27188386]; entinostat [PMID 26272509, 27188386]; methylmercury chloride [PMID 28001369]; paracetamol [PMID 26690555]; rotenone [PMID 33512557]; trichostatin A [PMID 24935251]; triclosan [PMID 30510588]; valproic acid [PMID 23179753, 24383497, 24935251, 25979313, 26272509, 27188386 and 2 more].
ELAVL3 is in a complex with RORA.